Reaction: succinyl-CoA + benzoate = benzoyl-CoA + succinate
Mass and charge balanced.
Compounds:
- succinyl-CoA (MNXM1104774; chebi:57292), C25H35N7O19P3S, charge -5, SMILES CC(C)(COP(=O)([O-])OP(=O)([O-])OC[C@H]1O[C@@H](N2C=NC3=C2N=CN=C3N)[C@H](O)[C@@H]1OP(=O)([O-])[O-])[C@@H](O)C(=O)NCCC(=O)NCCSC(=O)CCC(=O)[O-]
- benzoate (MNXM217; chebi:16150), C7H5O2, charge -1, SMILES O=C([O-])C1=CC=CC=C1
- benzoyl-CoA (MNXM1363941; chebi:57369), C28H36N7O17P3S, charge -4, SMILES CC(C)(COP(=O)([O-])OP(=O)([O-])OC[C@H]1O[C@@H](N2C=NC3=C2N=CN=C3N)[C@H](O)[C@@H]1OP(=O)([O-])[O-])[C@@H](O)C(=O)NCCC(=O)NCCSC(=O)C1=CC=CC=C1
- succinate (MNXM25; chebi:30031), C4H4O4, charge -2, SMILES O=C([O-])CCC(=O)[O-]

The same reaction in each source database:
- BiGG: Succinate + Benzoyl-CoA = 4 H+ + Succinyl-CoA + Benzoate

Names: Succinyl:benzoate CoA transferase

Source identifiers: BiGG SUCBZT1
MetaNetX MNXR104614
